Candidate Homo sapiens genes, from OCR of the figure and alias matching: CXCR1, CR1, RIPK3, MLKL, IL33, TLR4, HMGB1

Caption: Depletion of CX3CR1 leads to increased activation of the necrosome in PMNs. Activation of TLR4 in PMNs by lipopolysaccharide leads to the phosphorylation of the necrosome-related RIPK1, RIPK3, and MLKL. The activated MLKL induces the full necroptotic response by disrupting the cellular membrane, releasing DAMPs (IL-33 and HMGB1) and therefore further increasing inflammation.
Paper: Fractalkine Is Linked to the Necrosome Pathway in Acute Pulmonary Inflammation. Kristian-Christos Ngamsri, et al. Front Med (Lausanne). 2021;8:591790. PMC8006293, F9
Pathway figure: Depletion of CX3CR1 leads to increased activation of the necrosome in PMNs
